Functional network of the interferon signaling pathway by IPA
Human basonuclin 2 up-regulates a cascade set of interferon-stimulated genes with anti-cancerous properties in a lung cancer model. Egon Urgard, et al. Cancer Cell Int. 2017;17:18. PMC5294813, F3

The functional network of the interferon signaling pathway by IPA. Genes that were significantly up-regulated in BNC2-transfected A549 cells are shown in red. The intensity of red corresponds to an increase in fold change

Text mining of the figure suggests these Homo sapiens genes: IFNG, SOCS1, PIAS1, IRF9, BAX, IRF1
